Candidate Homo sapiens genes, from OCR of the figure and alias matching: CDC42, MT-RNR2, RNR2, RNR3, MND1, MSH6, GSC2, ERG28, PKP1

Caption: Proposed model for the regulatory mechanisms of the Ras and cAMP signaling pathways in stress response and antifungal drug susceptibility in C. neoformans. The Ras1-dependent signaling pathway promotes cell survival under diverse environmental stresses, such as cell wall destabilization, osmotic shock, oxidative and genotoxic stresses, and high temperature, in a manner mediated by Cdc24 and Cdc42. Ras1 appears to affect resistance to antifungal drugs by maintaining cell wall and membrane integrity. Along with Ras1, Ras2 plays some minor role in controlling antifungal and oxidative stress sensitivity. The cAMP signaling pathway is involved in responses to stress from heavy metals and toxic metabolites. Notably, small heat shock proteins, Hsp12 and Hsp122, are positively regulated by the cAMP signaling pathway and appears to affect resistance against AmpB treatment. However, expression of HSP12 and HSP122 is much more significantly regulated by the HOG pathway.
Paper: Comparative Transcriptome Analysis Reveals Novel Roles of the Ras and Cyclic AMP Signaling Pathways in Environmental Stress Response and Antifungal Drug Sensitivity in Cryptococcus neoformans   . Shinae Maeng, et al. Eukaryot Cell. 2010 Mar;9(3):360-378. PMC2837985, F9
Pathway figure: Proposed model for the regulatory mechanisms of the Ras and cAMP signaling pathways in stress response and antifungal drug susceptibility in C
